Glisoxepide (INN)
KEGG drug D07118

Properties:
* Formula: C20H27N5O5S
* Exact mass: 449.1733
* Mol weight: 449.53

Efficacy:
* Antidiabetic, Hypoglycemic, Sulfonylurea receptor agonist

Targets:
* ABCC8 (SUR1)

Pathways of the targets:
* ABC transporters (hsa02010)
* Insulin secretion (hsa04911)
* Type II diabetes mellitus (hsa04930)

Interactions:
* Drug interaction

Class:
* Antidiabetic agent
* DG01508  Sulfonylurea receptor agonist
* DG01734  Sulfonylurea
* DG02044  Hypoglycemic agent
* DG01734  Sulfonylurea

Classification:
* Anatomical Therapeutic Chemical (ATC) classification > A ALIMENTARY TRACT AND METABOLISM > A10 DRUGS USED IN DIABETES > A10B BLOOD GLUCOSE LOWERING DRUGS, EXCL. INSULINS > A10BB Sulfonylureas > A10BB11 Glisoxepide
* Drug groups > Antidiabetic agent > DG01508  Sulfonylurea receptor agonist > DG01734  Sulfonylurea
* Drug groups > Antidiabetic agent > DG02044  Hypoglycemic agent > DG01734  Sulfonylurea
* Target-based classification of drugs > Transporters > ABC transporters > ABCC subfamily > ABCC8 (SUR1)

Comment:
* Sulfonylurea
* ATC code: A10BB11

Cross-references:
* CAS: 25046-79-1
* PubChem: 51091457
* LigandBox: D07118
* NIKKAJI: J20.337H
